MNXR172495: reaction in the MetaNetX namespace

Reaction: KPR-NADP+-(R)-Pantoate complex (MNXM1099952) = KPR-(R)-Pantoate complex (MNXM1099956) + NADP(+) (MNXM5)
Not balanced or not checked.
Compounds:
- KPR-NADP+-(R)-Pantoate complex (MNXM1099952; sabiorkM:30524)
- KPR-(R)-Pantoate complex (MNXM1099956; sabiorkM:30528)
- NADP(+) (MNXM5; chebi:58349), C21H25N7O17P3, charge -3, SMILES NC(=O)C1=CC=C[N+]([C@@H]2O[C@H](COP(=O)([O-])OP(=O)([O-])OC[C@H]3O[C@@H](N4C=NC5=C4N=CN=C5N)[C@H](OP(=O)([O-])[O-])[C@@H]3O)[C@@H](O)[C@H]2O)=C1

The same reaction in each source database:
- SABIO-RK 14659: NADP+ + KPR-(R)-Pantoate complex = KPR-NADP+-(R)-Pantoate complex
